Automatic matches of the figure's words to Homo sapiens gene names (unchecked): BCR, CD40, RELB

Caption: Activation of the IKK complex in the canonical pathway leads to the phosphorylation and ubiqutination of IκB, which is subsequently cleaved in the proteasome. The freed NFκB dimers are now able to enter the nucleus. NIK mediated IKK1 phosphorylation leads to the activation of the non-canonical pathway which is characterized by the cleavage of p100 and release of the NFκB heterodimer p52/RelB.
Paper: Signaling by the TNFR superfamily in B-cell biology and disease. Robert C. Rickert, et al. Immunol Rev. ;244(1):115-133. PMC3202302, F2
Pathway figure: Signaling by the TNFR superfamily in B-cell biology and disease
